ModelSEED model template for archaea, version 6. Each reaction is followed by the functional roles that bring it into a model.

S-Adenosyl-L-methionine + Xanthosine <=> S-Adenosyl-homocysteine + 7-Methylxanthosine (rxn07707; conditional)
H2O + 7-Methylxanthosine <=> H+ + D-Ribose + 7-Methylxanthine (rxn07708; conditional)
S-Adenosyl-L-methionine + 7-Methylxanthine <=> S-Adenosyl-homocysteine + H+ + Theobromine (rxn07709; conditional)
S-Adenosyl-L-methionine + Theobromine <=> S-Adenosyl-homocysteine + H+ + Caffeine (rxn07710; conditional)
NADPH + O2 + H+ + Caffeine => H2O + NADP + Formaldehyde + Paraxanthine (rxn07729; conditional)
S-Adenosyl-L-methionine + Paraxanthine <=> S-Adenosyl-homocysteine + H+ + Caffeine (rxn07711; conditional)
NADH + O2 + H+ + Caffeine => H2O + NAD + Formaldehyde + Paraxanthine (rxn07744; conditional)
NADH + O2 + H+ + Paraxanthine => H2O + NAD + Formaldehyde + 7-Methylxanthine (rxn07747; conditional)
S-Adenosyl-L-methionine + 7-Methylxanthine <=> S-Adenosyl-homocysteine + H+ + Paraxanthine (rxn07712; gapfilling)
NADPH + O2 + H+ + Paraxanthine => H2O + NADP + Formaldehyde + 7-Methylxanthine (rxn07748; conditional)
NADH + O2 + H+ + 7-Methylxanthine => H2O + NAD + Formaldehyde + XAN (rxn07755; conditional)
H2O + O2 + 1-Methylxanthine => H2O2 + 1-Methyluric acid (rxn07732; conditional)
NADH + O2 + H+ + Caffeine => H2O + NAD + Formaldehyde + Theobromine (rxn07745; conditional)
NADH + O2 + H+ + Theobromine => H2O + NAD + Formaldehyde + 7-Methylxanthine (rxn07751; conditional)
NADPH + O2 + H+ + 7-Methylxanthine => H2O + NADP + Formaldehyde + XAN (rxn07756; conditional)
NADPH + O2 + H+ + Caffeine => H2O + NADP + Formaldehyde + Theobromine (rxn07746; conditional)
NADPH + O2 + H+ + Theobromine => H2O + NADP + Formaldehyde + 7-Methylxanthine (rxn07752; conditional)
H2O + O2 + 7-Methylxanthine => H2O2 + 7-Methyluric acid (rxn07769; conditional)
NADH + O2 + H+ + Paraxanthine => H2O + NAD + Formaldehyde + 1-Methylxanthine (rxn07749; conditional)
NADH + O2 + H+ + 1-Methylxanthine => H2O + NAD + Formaldehyde + XAN (rxn07759; conditional)
NADPH + O2 + H+ + Paraxanthine => H2O + NADP + Formaldehyde + 1-Methylxanthine (rxn07750; conditional)
NADPH + O2 + H+ + 1-Methylxanthine => H2O + NADP + Formaldehyde + XAN (rxn07760; conditional)
NADH + O2 + H+ + Theobromine => H2O + NAD + Formaldehyde + 3-Methylxanthine (rxn07753; conditional)
NADH + O2 + H+ + 3-Methylxanthine => H2O + NAD + Formaldehyde + XAN (rxn07757; conditional)
NADPH + O2 + H+ + Theobromine => H2O + NADP + Formaldehyde + 3-Methylxanthine (rxn07754; conditional)
NADPH + O2 + H+ + 3-Methylxanthine => H2O + NADP + Formaldehyde + XAN (rxn07758; conditional)
NADH + O2 + H+ + Caffeine => H2O + NAD + Formaldehyde + Theophylline (rxn07761; conditional)
NADH + O2 + H+ + Theophylline => H2O + NAD + Formaldehyde + 3-Methylxanthine (rxn07763; conditional)
NADPH + O2 + H+ + Caffeine => H2O + NADP + Formaldehyde + Theophylline (rxn07762; conditional)
NADPH + O2 + H+ + Theophylline => H2O + NADP + Formaldehyde + 3-Methylxanthine (rxn07764; conditional)
NADH + O2 + H+ + Theophylline => H2O + NAD + Formaldehyde + 1-Methylxanthine (rxn07765; conditional)
NADPH + O2 + H+ + Theophylline => H2O + NADP + Formaldehyde + 1-Methylxanthine (rxn07766; conditional)
H2O + O2 + Paraxanthine => H2O2 + 1,7-Dimethyluric acid (rxn07767; conditional)
H2O + O2 + Theobromine => H2O2 + 3,7-Dimethyluric acid (rxn07768; conditional)

These steps belong to the pathway Caffeine metabolism.